Inhibition, monocarboxylate transporter 8 (MCT8)
Key event 2258, AOP-Wiki

Level of organisation: Molecular
Component: process thyroid hormone transport (GO:0070327), object monocarboxylate transporter 8 (PR:000014950), action decreased
Downstream events: Brain thyroid hormone (T4/T3) decreased
Taxa (evidence): human (moderate), mouse (moderate), zebrafish (moderate), chicken (moderate)
Life stages: All life stages (moderate)
Sex: Unspecific (moderate)

Part of:
- Decreased thyroid hormone levels in the brain regulated via transport, metabolism and TR activation leading to decreased cognition and motor function (AOP 610, as molecular initiating event)

How it works:
Disruption of the thyroid hormone (TH) system is increasingly recognized as an important endocrine-disrupting mode of action, leading to numerous adverse effects across various vertebrate species. The two primary THs, thyroxine (T4) and 3,5,3’-triiodothyronine (T3), are iodinated derivatives of tyrosine secreted by the thyroid gland. Initially, it was thought that these lipophilic iodothyronines readily passed through the lipid bilayer of target cell membranes via simple passive diffusion. However, emerging research has highlighted the importance of specific, carrier-mediated transport mechanisms in regulating TH bioavailability (Hennemann et al., 2001; Visser, 2000). TH transmembrane transporters (THTMTs) are proteins that facilitate the uptake and/or efflux of THs across membranes of specific tissues and cells, thus modulating their biological effects. While the full complement of TH transporters remains uncertain, several families of THTMTs have been identified, including Na+-independent organic anion transporting polypeptides (OATP), large neutral amino acid transporters (LAT), ATP-binding cassette transporters (ABC), organic anion transporters (OAT), and monocarboxylate transporters (MCT) (Braunbeck & Lammer, 2006; Chen et al., 2023; Groeneweg et al., 2019; Hennemann et al., 2001; Visser, 2000).
Among these, MCTs have been the subject of the most extensive research. Specifically, MCT8 and MCT10 have been identified as proton-independent transporters of THs. Notably, MCT8 has been shown a key THTMT with high specificity, affinity and efficiency for THs, although its role in transporting others ligands cannot be excluded (Dierichs et al., 2025; Dumitrescu & Refetoff, 2013; Friesema et al., 2006; Fu et al., 2013; Heuer & Visser, 2009; Kinne et al., 2011; Lazcano et al., 2023; Maranduba et al., 2006; Noyes et al., 2019; van Geest et al., 2021; Vancamp & Darras, 2017, 2018; Zada et al., 2017).
The pivotal role of MCT8 as a THTMT has been revealed by mutations in the mct8 gene (SLC1642), which are associated with the X-linked mental retardation disorder Allan-Herndon-Dudley syndrome (AHDS) (Allan, 1944). This neurodevelopmental disorder has been characterized in humans by severe global developmental delays, cognitive impairments, and motor dysfunction (Dumitrescu et al., 2004; Friesema et al., 2004; Schwartz et al., 2005). Clinical and experimental studies have consistently linked MCT8 deficiency with impaired TH transport, resulting in a complex biological state marked by both peripheral hyperthyroidism and central hypothyroidism ADDIN EN.CITE.DATA (Biebermann et al., 2005; Braun et al., 2012; Di Cosmo et al., 2010; Dierichs et al., 2025; Dumitrescu et al., 2006; Dumitrescu & Refetoff, 2013; Groeneweg, van Geest, et al., 2020; Jansen, 2008; Kinne et al., 2009; Kubota et al., 2022; Maity-Kumar et al., 2022; Mayerl et al., 2014; Salas-Lucia et al., 2024; Schweizer et al., 2014; Trajkovic et al., 2007; van Geest et al., 2021; Vancamp & Darras, 2017, 2018; Visser et al., 2008; Zada et al., 2017). The diagnostic hallmark of this syndrome includes elevated serum T3 levels, low-normal serum T4, and borderline-elevated thyroid-stimulating hormone (TSH) levels (peripheral hyperthyroidism). Tissues that rely on solely MCT8 for TH uptake, such as the brain, have been found to be in a hypothyroid state (central hypothyroidism), whereas peripheral tissues such as the liver, kidneys, and muscles – where other THTMTs may compensate for the absence of MCT8- reside in a hyperthyroid state. Other transporters that may contribute to TH transport in different tissues and circumstances include for example MCT10 and OATP1C1 (Wagenaars, 2025). However, the precise contributions of each individual transporter to overall TH distribution and regulation remains poorly understood.
In general, MCT8-mediated TH deficiency in the brain leads to significant neurological impairments and developmental issues, including intellectual disability, motor problems, speech difficulties, impaired brain maturation and function. Simultaneously, elevated TH levels in the peripheral tissues contribute to symptoms such as muscle wasting, tachycardia, and reduced body weight across various vertebrate species ADDIN EN.CITE.DATA ADDIN EN.CITE.DATA ADDIN EN.CITE.DATA ADDIN EN.CITE.DATA (Arjona et al., 2011; Biebermann et al., 2005; Brockmann et al., 2005; Campinho et al., 2014; Darras, 2019; de Vrieze et al., 2014; Delbaere et al., 2017a; Delbaere et al., 2017b; Dierichs et al., 2025; Dumitrescu et al., 2004; Dumitrescu & Refetoff, 2013; Fu et al., 2013; Gagliardi et al., 2015; Groeneweg et al., 2019; Groeneweg, van Geest, et al., 2020; Jansen, 2008; Kakinuma et al., 2005; Kubota et al., 2022; Lademann et al., 2022; Lazcano et al., 2023; Lee et al., 2017; Lopez-Espindola et al., 2014; Luongo et al., 2021; Maity-Kumar et al., 2022; Maranduba et al., 2006; Masnada et al., 2022; Mayerl & Heuer, 2023; Mayerl et al., 2014; Novara et al., 2017; Pagnin et al., 2021; Rozenblat et al., 2022; Schwartz et al., 2005; Sharlin et al., 2018; Silva & Campinho, 2023; Sterner et al., 2023; Tonduti et al., 2013; Valcarcel-Hernandez et al., 2022; van Geest et al., 2021; Vancamp & Darras, 2017, 2018; Vatine et al., 2013; Walter et al., 2019; Zada et al., 2017; Zada et al., 2016; Zada et al., 2014).
MCT8 exhibits a broad tissue distribution, with expression mostly observed in the liver, kidney, thyroid, pituitary, and brain, as well as in the heart, intestine, gut, placenta, and gills ADDIN EN.CITE.DATA ADDIN EN.CITE.DATA (Arjona et al., 2011; Bourgeois et al., 2016; Braun et al., 2011; Campinho et al., 2014; Choi et al., 2015; Connors et al., 2010; Delbaere et al., 2016; Di Cosmo et al., 2010; Dierichs et al., 2025; Friesema et al., 2003; Friesema et al., 2004; Fu et al., 2013; Geysens et al., 2012; Heuer et al., 2005; Heuer & Visser, 2009; Kakinuma et al., 2005; Maranduba et al., 2006; Nishimura & Naito, 2008; Salveridou et al., 2020; Trajkovic-Arsic et al., 2010; van Geest et al., 2021; Van Herck et al., 2015; Vancamp & Darras, 2017; Vancamp et al., 2017; Vatine et al., 2013; Visser et al., 2008; Yadav et al., 2022; Zada et al., 2017; Zada et al., 2016; Zada et al., 2014). Overall, MCT8 expression patterns are consistent across vertebrate species. However, the impact of MCT8 mutations on the function of different tissues may vary depending on the reliance of specific tissues on MCT8 for TH uptake. For instance, in tissues like the liver, heart, and intestine, alternative transporters might contribute to TH supply. Additionally, MCT8 plays an essential role in TH efflux, particularly in the kidney and thyroid, where a hypothesized decrease in T4 efflux in the kidney and T4 secretion by the thyroid may occur. Expression of MCT8 in the pituitary and hypothalamus, in combination with normal TSDH levels, suggests that MCT8 mutations may affect TH negative feedback sensitivity. Finally, but probably most importantly, most research has been performed on MCT8 in brain tissues. The transporter has been shown to be a key regulator during neurodevelopment, with high expression in the central nervous system (CNS) already during early development (van Geest et al., 2021).
While the phenotype of MCT8 inhibition, by clinical genetic mutations/deficiencies or knock-down/-out animal studies, has been well-characterized (Bernal et al., 2015), less is known about the impact of chemical interference with MCT8. Given that several compounds have been identified in vitro as MCT8 inhibitors, exploring the potential toxicological implications of disrupting MCT8 function in vivo is an emerging priority in environmental research.

How it is measured or detected:
Currently, there are no OECD or EPA-approved guidelines available for measuring or detecting MCT8 inhibition, nor are there any available ToxCast assays for this purpose (Bernasconi et al., 2023; Dierichs et al., 2025). Given the high affinity and specificity of the MCT8 transporter for THs, it plays a crucial role in their uptake into target cells and organs. In light of its significance in TH signaling, the OECD has prioritized MCT8 inhibition as a key molecular target for which the development of screening assays should be expedited (OECD, 2014).
Some in vitro assays are available in literature that can be used to assess the inhibitory capacity of compounds on MCT8-mediated TH uptake. Early studies have examined the inhibition of T3 or T4 uptake into cells by measuring the uptake of radiolabeled T3/T4 into cultured cells, however without identification of the specific chemically inhibited transporter responsible for this uptake (Movius et al., 1989; Topliss et al., 1989). More recently, the use of cell lines expressing solely MCT8 as TH transporter has become a standard method to measure uptake of radiolabeled T3 or T4 into cells in culture. These assays typically employ either MCT8-transfected Madin-Darby canine kidney (MDCK-1) cells (Braun et al., 2012; Braun & Schweizer, 2015; Johannes et al., 2016; Kinne et al., 2010; Kinne et al., 2009; Roth et al., 2010; Wirth et al., 2009) or MCT8-transfected Human Placenta Choriocarcinoma (JEG3) and African green monkey kidney fibroblast-like cells (COS1) cells (Chen et al., 2022; Groeneweg et al., 2013; Ianculescu et al., 2010). Although all mentioned cell lines have been used to identify potential MCT8 inhibitors, the JEG3 and COS1 cell lines were mostly transfected with (mutant) MCT8 for functional characterization of MCT8 (mutations) as TH transporter (Armour et al., 2015; Friesema et al., 2006; Groeneweg, van den Berge, et al., 2020; Jansen et al., 2007; Jansen et al., 2008; Kersseboom et al., 2013; Maranduba et al., 2006; Mughal et al., 2017; van Geest et al., 2020). However, due to challenges associated with handling, setup and regulatory difficulties with regards to the use of radiolabeled tracers, a non-radioactive, high-throughput screening assay was developed by Jayarama-Naidu et al. (2015). This spectrophotometric assay, based on the Sandell-Kolthoff reaction (Sandell & Kolthoff, 1937), measures T3 uptake by MDCK cells overexpressing human MCT8. In July 2017, the Joint Research Centre EU Reference Laboratory for Alternatives to Animal Testing (JRC EURL ECVAM) launched a validation study to assess a suite of 17 in vitro screening methods covering various TH- disrupting modes of action, including this non-radioactive method for MCT8 inhibition (Bernasconi et al., 2023). This simple, rapid and cost-effective method has already been proven in identifying potential endocrine-disrupting chemicals through MCT8 inhibition with high selectivity, specificity and reproducibility (Dong & Wade, 2017; Jayarama-Naidu et al., 2015; Johannes et al., 2016; Kadic et al., 2024; Wagenaars et al., 2024).
In vivo observations of MCT8 inhibition are typically indirect, relying on the impact of toxicants on TH levels, TH-related enzyme activities, and/or downstream effects. Since toxicants can target multiple molecular components along the TH axis, interpretating serum TH concentrations may prove difficult. Furthermore, serum TH concentrations may not always correlate with brain TH status (O'Shaughnessy & Gilbert, 2020). While detection of TH distribution via LC-MS/MS is probably the best and most advanced approach for quantitative and qualitative assessment of multiple THs, it requires a high level of hands-on skills and costly equipment (De Angelis et al., 2022; Kinne et al., 2010).
Using these in vitro (and/or in vivo) assays, several MCT8 inhibitors have been identified. These include desipramine, bromosulfophtalein, genistein, several tyrosine kinase inhibitors, silychristin, p-chloromercurybenzensulfonate, mercury(II)chloride, cardiogreen, meclofenamic acid, phloretin, bisphenol A, dexamethasone, buspirone, dronedarone, desethylamiodarone, methylmercury, bisphenol-AF and bisphenol Z (Braun et al., 2012; Braun & Schweizer, 2015; Di Cosmo et al., 2022; Dong & Wade, 2017; Jayarama-Naidu et al., 2015; Johannes et al., 2016; Kinne et al., 2009; Lima de Souza et al., 2013; Roth et al., 2010; Sardarova et al., 2025; Wagenaars et al., 2024; Wagenaars, 2025; Wirth et al., 2009).

Taxonomic applicability:
Taxonomic: MCT8 has been identified and characterized in multiple vertebrate species, with high sequence homology and conserved gene structure across these taxonomic groups. This conservation is supported by data from human clinical studies and experiments using animal models including mammals (mice, rats), birds (chickens), amphibians (Xenopus), and fish (zebrafish) ADDIN EN.CITE.DATA (Arjona et al., 2011; Bourgeois et al., 2016; Campinho et al., 2014; Delbaere et al., 2017a; Dierichs et al., 2025; Dumitrescu et al., 2004; Dumitrescu & Refetoff, 2013; Friesema et al., 2003; Fu et al., 2013; Jansen et al., 2005; Lazcano et al., 2023; Sterner et al., 2023; van Geest et al., 2021; Vancamp & Darras, 2017, 2018; Vatine et al., 2013; Visser et al., 2011; Zada et al., 2017). MCT8 appears to be conserved in structure, protein sequence, function in TH transport, and anatomical localization across these species. While MCT8 is well-studied in vertebrates, information on MCT8 (inhibition) in invertebrates is scarce. Only a few studies have identified a homologous mct8 gene in invertebrates, such as the purple sea urchin (Cocurullo et al., 2023), but the functional relevance of MCT8 in TH transport in invertebrates remains unconfirmed. Therefore, this molecular initiating event (MIE) is primarily applicable across vertebrate species.
Despite broad conservation, particularly the transmembrane domains of MCT8 (Fu & Dumitrescu, 2014), small differences in gene structure have been identified among species. For example, non-primate MCT8 genes lack the upstream translation start site present in humans (Jansen et al., 2005), and zebrafish MCT8 contains a single N-terminal PEST domain, whereas humans have three (Arjona et al., 2011). The functional implications of these variations remain unclear.
While MCT8’s overall function in TH transport seems to be highly conserved, species-specific differences may arise due to specific cellular context or the presence of other transporters. Vancamp and Darras (2018) reviewed the expression of the MCT8, OATP and LAT transporters in humans, mice, chickens, and zebrafish, highlighting key interspecies differences (Dierichs et al., 2025; Vancamp & Darras, 2018). For instance, mice and zebrafish have an additional OATP-mediated T4 transport capacity at the blood-brain-barrier (BBB), which is absent in humans, while chickens lack MCT8 expression at the BBB (Bourgeois et al., 2016; Delbaere et al., 2016; Friesema et al., 2004; Geysens et al., 2012; Trajkovic-Arsic et al., 2010; Van Herck et al., 2015; Vancamp & Darras, 2017, 2018; Visser et al., 2008; Wagenaars, 2025).
With regards to the species-specific adverse outcomes of MCT8 inhibition, it should be mentioned that empirical toxicological in vivo evidence that chemical exposure to MCT8-inhibitors, and THTMT inhibitors in general, may lead to adverse health outcomes, is very limited. Furthermore, if these chemicals affected in vivo TH levels, it remains uncertain whether these changes are caused by MCT8 inhibition specifically, or by interference with other components of the TH axis, such as TH synthesis or metabolism (Basolo et al., 2022; Campos-Barros et al., 1995; Illouz et al., 2014; Szkudelska & Nogowski, 2007). Most data originates from clinical studies with MCT8 mutations in humans and/or knock-out/-down studies in vertebrate animal models. Depending on the type of mutation, this results in partial to complete loss of MCT8 function, a situation that may be mimicked by chemical exposure to MCT8 inhibitors (Dumitrescu & Refetoff, 2013; Fu & Dumitrescu, 2014; Grijota-Martinez et al., 2020).
Although various animal models provide valuable insights into MCT8 deficiency, interspecies differences—especially in neurological outcomes— highlight the need for caution when extrapolating findings to human. Zebrafish appear to best replicate the human CNS impairments seen in AHDS, despite limited data on cognition and adult behavior, while mice, chickens, and amphibians often only show peripheral or limited CNS effects due to compensatory mechanisms (Vancamp & Darras, 2018).
Even though species-specific differences in gene structure, expression, function and adverse implications may exist, the overall importance and conservation of MCT8 in TH transport and signaling across vertebrate species is well-established.
Life-stage: MCT8 activity is essential throughout all life stages, with its role and expression levels varying across different developmental stages. A proper functioning TH system, and in particular TH transport via MCT8, is critical for brain development and function during early embryonic life. Inhibition of MCT8 during these sensitive periods may lead to severe (neuro)developmental impairments (Arjona et al., 2011; Dumitrescu & Refetoff, 2013; Fu & Dumitrescu, 2014; Groeneweg et al., 2019; Mayerl et al., 2014; Refetoff et al., 2021; Schwartz et al., 2005; Thomas et al., 2023; Vancamp & Darras, 2018; Visser et al., 2011; Walter et al., 2019).
Sex: The gene encoding MCT8 (SLC16A2) is located on the human X chromosome, and mutations typically affects males due to their hemizygous state for the X chromosome (Allan, 1944; Friesema et al., 2004). In contrast, females with MCT8 mutations generally exhibit milder TH phenotypes and do not present with no neurological defects (Dumitrescu et al., 2004). However, some females patients with skewed X-chromosome inactivation have shown variable neuro(psycho)logical and behavioral impairments (Groeneweg et al., 2025). In a toxicological context, sex-specific effects are likely less relevant, as MCT8 inhibitory compounds would affect MCT8 function in both males and females. The molecular components, structure and function of the MCT8 protein itself are identical in both sexes, meaning that any toxicant inhibiting this MIE is expected to exert similar effects across genders.

References:
Allan, W. H., C.C., Dudley, F.C. . (1944). Some examples of the inheritance of mental deficiency: apparently sex-linked idiocy and microcephaly. American Journal of Mental Deficiency, 48, 325-334.
Arjona, F. J., de Vrieze, E., Visser, T. J., Flik, G., & Klaren, P. H. (2011). Identification and functional characterization of zebrafish solute carrier Slc16a2 (Mct8) as a thyroid hormone membrane transporter. Endocrinology, 152(12), 5065-5073. https://doi.org/10.1210/en.2011-1166
Armour, C. M., Kersseboom, S., Yoon, G., & Visser, T. J. (2015). Further Insights into the Allan-Herndon-Dudley Syndrome: Clinical and Functional Characterization of a Novel MCT8 Mutation. PLoS One, 10(10), e0139343. https://doi.org/10.1371/journal.pone.0139343
Basolo, A., Matrone, A., Elisei, R., & Santini, F. (2022). Effects of tyrosine kinase inhibitors on thyroid function and thyroid hormone metabolism. Semin Cancer Biol, 79, 197-202. https://doi.org/10.1016/j.semcancer.2020.12.008
Bernal, J., Guadaño-Ferraz, A., & Morte, B. (2015). Thyroid hormone transporters—functions and clinical implications. Nature Reviews Endocrinology, 11(7), 406-417. https://doi.org/10.1038/nrendo.2015.66
Bernasconi, C., Bartnicka, J., Asturiol, D., Bowe, G., Langezaal, I., Coecke, S., Kienzler, A., Liska, R., Milcamps, A., & Munoz Pineiro, A. (2023). Validation of a battery of mechanistic methods relevant for the detection of chemicals that can disrupt the thyroid hormone system. Luxembourg: Publications Office of the European Union. doi, 10, 862948.
Biebermann, H., Ambrugger, P., Tarnow, P., von Moers, A., Schweizer, U., & Grueters, A. (2005). Extended clinical phenotype, endocrine investigations and functional studies of a loss-of-function mutation A150V in the thyroid hormone specific transporter MCT8. Eur J Endocrinol, 153(3), 359-366. https://doi.org/10.1530/eje.1.01980
Bourgeois, N. M., Van Herck, S. L., Vancamp, P., Delbaere, J., Zevenbergen, C., Kersseboom, S., Darras, V. M., & Visser, T. J. (2016). Characterization of Chicken Thyroid Hormone Transporters. Endocrinology, 157(6), 2560-2574. https://doi.org/10.1210/en.2015-2025
Braun, D., Kim, T. D., le Coutre, P., Kohrle, J., Hershman, J. M., & Schweizer, U. (2012). Tyrosine kinase inhibitors noncompetitively inhibit MCT8-mediated iodothyronine transport. J Clin Endocrinol Metab, 97(1), E100-105. https://doi.org/10.1210/jc.2011-1837
Braun, D., Kinne, A., Brauer, A. U., Sapin, R., Klein, M. O., Kohrle, J., Wirth, E. K., & Schweizer, U. (2011). Developmental and cell type-specific expression of thyroid hormone transporters in the mouse brain and in primary brain cells. Glia, 59(3), 463-471. https://doi.org/10.1002/glia.21116
Braun, D., & Schweizer, U. (2015). Efficient Activation of Pathogenic DeltaPhe501 Mutation in Monocarboxylate Transporter 8 by Chemical and Pharmacological Chaperones. Endocrinology, 156(12), 4720-4730. https://doi.org/10.1210/en.2015-1393
Braunbeck, T., & Lammer, E. (2006). Detailed review paper "fish embryo toxicity assays. UBA Report under Contract.
Brockmann, K., Dumitrescu, A. M., Best, T. T., Hanefeld, F., & Refetoff, S. (2005). X-linked paroxysmal dyskinesia and severe global retardation caused by defective MCT8 gene. J Neurol, 252(6), 663-666. https://doi.org/10.1007/s00415-005-0713-3
Campinho, M. A., Saraiva, J., Florindo, C., & Power, D. M. (2014). Maternal thyroid hormones are essential for neural development in zebrafish. Mol Endocrinol, 28(7), 1136-1149. https://doi.org/10.1210/me.2014-1032
Campos-Barros, A., Meinhold, H., Köhler, R., Müller, F., Eravci, M., & Baumgartner, A. (1995). The effects of desipramine on thyroid hormone concentrations in rat brain. Naunyn-Schmiedeberg's Archives of Pharmacology, 351(5), 469-474. https://doi.org/10.1007/BF00171037
Chen, Z., Peeters, R. P., Flach, W., de Rooij, L. J., Yildiz, S., Teumer, A., Nauck, M., Sterenborg, R. B. T. M., Rutten, J. H. W., Medici, M., Edward Visser, W., & Meima, M. E. (2023). Novel (sulfated) thyroid hormone transporters in the solute carrier 22 family. European Thyroid Journal, 12(4), e230023. https://doi.org/10.1530/etj-23-0023
Chen, Z., van der Sman, A. S. E., Groeneweg, S., de Rooij, L. J., Visser, W. E., Peeters, R. P., & Meima, M. E. (2022). Thyroid Hormone Transporters in a Human Placental Cell Model. Thyroid®, 32(9), 1129-1137. https://doi.org/10.1089/thy.2021.0503
Choi, J., Moskalik, C. L., Ng, A., Matter, S. F., & Buchholz, D. R. (2015). Regulation of thyroid hormone-induced development in vivo by thyroid hormone transporters and cytosolic binding proteins. Gen Comp Endocrinol, 222, 69-80. https://doi.org/10.1016/j.ygcen.2015.07.006
Cocurullo, M., Paganos, P., Wood, N. J., Arnone, M. I., & Oliveri, P. (2023). Molecular and Cellular Characterization of the TH Pathway in the Sea Urchin Strongylocentrotus purpuratus. Cells, 12(2). https://doi.org/10.3390/cells12020272
Connors, K. A., Korte, J. J., Anderson, G. W., & Degitz, S. J. (2010). Characterization of thyroid hormone transporter expression during tissue-specific metamorphic events in Xenopus tropicalis. Gen Comp Endocrinol, 168(1), 149-159. https://doi.org/10.1016/j.ygcen.2010.04.015
Darras, V. M. (2019). The Role of Maternal Thyroid Hormones in Avian Embryonic Development. Front Endocrinol (Lausanne), 10, 66. https://doi.org/10.3389/fendo.2019.00066
De Angelis, M., Maity-Kumar, G., Schriever, S. C., Kozlova, E. V., Müller, T. D., Pfluger, P. T., Curras-Collazo, M. C., & Schramm, K. W. (2022). Development and validation of an LC-MS/MS methodology for the quantification of thyroid hormones in dko MCT8/OATP1C1 mouse brain. J Pharm Biomed Anal, 221, 115038. https://doi.org/10.1016/j.jpba.2022.115038
de Vrieze, E., van de Wiel, S. M., Zethof, J., Flik, G., Klaren, P. H., & Arjona, F. J. (2014). Knockdown of monocarboxylate transporter 8 (mct8) disturbs brain development and locomotion in zebrafish. Endocrinology, 155(6), 2320-2330. https://doi.org/10.1210/en.2013-1962
Delbaere, J., Van Herck, S. L. J., Bourgeois, N. M. A., Vancamp, P., Yang, S., Wingate, R. J. T., & Darras, V. M. (2016). Mosaic Expression of Thyroid Hormone Regulatory Genes Defines Cell Type-Specific Dependency in the Developing Chicken Cerebellum. The Cerebellum, 15(6), 710-725. https://doi.org/10.1007/s12311-015-0744-y
Delbaere, J., Vancamp, P., Van Herck, S. L., Bourgeois, N. M., Green, M. J., Wingate, R. J., & Darras, V. M. (2017a). MCT8 deficiency in Purkinje cells disrupts embryonic chicken cerebellar development. J Endocrinol, 232(2), 259-272. https://doi.org/10.1530/JOE-16-0323
Delbaere, J., Vancamp, P., Van Herck, S. L. J., Bourgeois, N. M. A., Green, M. J., Wingate, R. J. T., & Darras, V. M. (2017b). MCT8 deficiency in Purkinje cells disrupts embryonic chicken cerebellar development [Article]. Journal of Endocrinology, 232(2), 259-272. https://doi.org/10.1530/JOE-16-0323
Di Cosmo, C., De Marco, G., Agretti, P., Ferrarini, E., Dimida, A., Falcetta, P., Benvenga, S., Vitti, P., & Tonacchera, M. (2022). Screening for drugs potentially interfering with MCT8-mediated T(3) transport in vitro identifies dexamethasone and some commonly used drugs as inhibitors of MCT8 activity. J Endocrinol Invest, 45(4), 803-814. https://doi.org/10.1007/s40618-021-01711-4
Di Cosmo, C., Liao, X. H., Dumitrescu, A. M., Philp, N. J., Weiss, R. E., & Refetoff, S. (2010). Mice deficient in MCT8 reveal a mechanism regulating thyroid hormone secretion. J Clin Invest, 120(9), 3377-3388. https://doi.org/10.1172/JCI42113
Dierichs, N. T. O. M., H., P. A., P., P. R., Edward, V. W., E., M. M., & and Hessel, E. V. S. (2025). Mechanisms of developmental neurotoxicity mediated by perturbed thyroid hormone homeostasis in the brain: an adverse outcome pathway network. Critical Reviews in Toxicology, 55(3), 304-320. https://doi.org/10.1080/10408444.2025.2461076
Dong, H., & Wade, M. G. (2017). Application of a nonradioactive assay for high throughput screening for inhibition of thyroid hormone uptake via the transmembrane transporter MCT8. Toxicol In Vitro, 40, 234-242. https://doi.org/10.1016/j.tiv.2017.01.014
Dumitrescu, A. M., Liao, X.-H., Best, T. B., Brockmann, K., & Refetoff, S. (2004). A Novel Syndrome Combining Thyroid and Neurological Abnormalities Is Associated with Mutations in a Monocarboxylate Transporter Gene. The American Journal of Human Genetics, 74(1), 168-175. https://doi.org/https://doi.org/10.1086/380999
Dumitrescu, A. M., Liao, X. H., Weiss, R. E., Millen, K., & Refetoff, S. (2006). Tissue-specific thyroid hormone deprivation and excess in monocarboxylate transporter (mct) 8-deficient mice. Endocrinology, 147(9), 4036-4043. https://doi.org/10.1210/en.2006-0390
Dumitrescu, A. M., & Refetoff, S. (2013). The syndromes of reduced sensitivity to thyroid hormone. Biochim Biophys Acta, 1830(7), 3987-4003. https://doi.org/10.1016/j.bbagen.2012.08.005
Friesema, E. C., Ganguly, S., Abdalla, A., Manning Fox, J. E., Halestrap, A. P., & Visser, T. J. (2003). Identification of monocarboxylate transporter 8 as a specific thyroid hormone transporter. J Biol Chem, 278(41), 40128-40135. https://doi.org/10.1074/jbc.M300909200
Friesema, E. C., Grueters, A., Biebermann, H., Krude, H., von Moers, A., Reeser, M., Barrett, T. G., Mancilla, E. E., Svensson, J., Kester, M. H., Kuiper, G. G., Balkassmi, S., Uitterlinden, A. G., Koehrle, J., Rodien, P., Halestrap, A. P., & Visser, T. J. (2004). Association between mutations in a thyroid hormone transporter and severe X-linked psychomotor retardation. Lancet, 364(9443), 1435-1437. https://doi.org/10.1016/S0140-6736(04)17226-7
Friesema, E. C. H., Kuiper, G. G. J. M., Jansen, J., Visser, T. J., & Kester, M. H. A. (2006). Thyroid Hormone Transport by the Human Monocarboxylate Transporter 8 and Its Rate-Limiting Role in Intracellular Metabolism. Molecular Endocrinology, 20(11), 2761-2772. https://doi.org/10.1210/me.2005-0256
Fu, J., & Dumitrescu, A. M. (2014). Inherited defects in thyroid hormone cell-membrane transport and metabolism. Best Pract Res Clin Endocrinol Metab, 28(2), 189-201. https://doi.org/10.1016/j.beem.2013.05.014
Fu, J., Refetoff, S., & Dumitrescu, A. M. (2013). Inherited defects of thyroid hormone-cell-membrane transport: review of recent findings. Curr Opin Endocrinol Diabetes Obes, 20(5), 434-440. https://doi.org/10.1097/01.med.0000432531.03233.ad
Gagliardi, L., Nataren, N., Feng, J., Schreiber, A. W., Hahn, C. N., Conwell, L. S., Coman, D., & Scott, H. S. (2015). Allan-Herndon-Dudley syndrome with unusual profound sensorineural hearing loss. Am J Med Genet A, 167A(8), 1872-1876. https://doi.org/10.1002/ajmg.a.37075
Geysens, S., Ferran, J. L., Van Herck, S. L., Tylzanowski, P., Puelles, L., & Darras, V. M. (2012). Dynamic mRNA distribution pattern of thyroid hormone transporters and deiodinases during early embryonic chicken brain development. Neuroscience, 221, 69-85. https://doi.org/10.1016/j.neuroscience.2012.06.057
Grijota-Martinez, C., Barez-Lopez, S., Gomez-Andres, D., & Guadano-Ferraz, A. (2020). MCT8 Deficiency: The Road to Therapies for a Rare Disease. Front Neurosci, 14, 380. https://doi.org/10.3389/fnins.2020.00380
Groeneweg, S., Lima de Souza, E. C., Visser, W. E., Peeters, R. P., & Visser, T. J. (2013). Importance of His192 in the Human Thyroid Hormone Transporter MCT8 for Substrate Recognition. Endocrinology, 154(7), 2525-2532. https://doi.org/10.1210/en.2012-2225
Groeneweg, S., Peeters, R. P., Moran, C., Stoupa, A., Auriol, F., Tonduti, D., Dica, A., Paone, L., Rozenkova, K., Malikova, J., van der Walt, A., de Coo, I. F. M., McGowan, A., Lyons, G., Aarsen, F. K., Barca, D., van Beynum, I. M., van der Knoop, M. M., Jansen, J.,…Visser, W. E. (2019). Effectiveness and safety of the tri-iodothyronine analogue Triac in children and adults with MCT8 deficiency: an international, single-arm, open-label, phase 2 trial. Lancet Diabetes Endocrinol, 7(9), 695-706. https://doi.org/10.1016/S2213-8587(19)30155-X
Groeneweg, S., van den Berge, A., Lima de Souza, E. C., Meima, M. E., Peeters, R. P., & Visser, W. E. (2020). Insights Into the Mechanism of MCT8 Oligomerization. J Endocr Soc, 4(8), bvaa080. https://doi.org/10.1210/jendso/bvaa080
Groeneweg, S., van Geest, F. S., Abaci, A., Alcantud, A., Ambegaonkar, G. P., Armour, C. M., Bakhtiani, P., Barca, D., Bertini, E. S., van Beynum, I. M., Brunetti-Pierri, N., Bugiani, M., Cappa, M., Cappuccio, G., Castellotti, B., Castiglioni, C., Chatterjee, K., de Coo, I. F. M., Coutant, R.,…Visser, W. E. (2020). Disease characteristics of MCT8 deficiency: an international, retrospective, multicentre cohort study. Lancet Diabetes Endocrinol, 8(7), 594-605. https://doi.org/10.1016/S2213-8587(20)30153-4
Groeneweg, S., van Geest, F. S., van der Most, F., Abela, L., Alfieri, P., Bauer, A. J., Bertini, E., Cappa, M., Çelik, N., de Coo, I. F. M., Dolcetta-Capuzzo, A., Dubinski, I., Granadillo, J. L., Hoefsloot, L. H., Kalscheuer, V. M., van der Knoop, M. M., Krude, H., McNerney, K. P., Paone, L.,…Visser, W. E. (2025). MCT8 Deficiency in Females. The Journal of Clinical Endocrinology & Metabolism. https://doi.org/10.1210/clinem/dgaf311
Hennemann, G., Docter, R., Friesema, E. C. H., de Jong, M., Krenning, E. P., & Visser, T. J. (2001). Plasma Membrane Transport of Thyroid Hormones and Its Role in Thyroid Hormone Metabolism and Bioavailability. Endocrine Reviews, 22(4), 451-476. https://doi.org/10.1210/edrv.22.4.0435
Heuer, H., Maier, M. K., Iden, S., Mittag, J., Friesema, E. C., Visser, T. J., & Bauer, K. (2005). The monocarboxylate transporter 8 linked to human psychomotor retardation is highly expressed in thyroid hormone-sensitive neuron populations. Endocrinology, 146(4), 1701-1706. https://doi.org/10.1210/en.2004-1179
Heuer, H., & Visser, T. J. (2009). Minireview: Pathophysiological importance of thyroid hormone transporters. Endocrinology, 150(3), 1078-1083. https://doi.org/10.1210/en.2008-1518
Ianculescu, A. G., Friesema, E. C. H., Visser, T. J., Giacomini, K. M., & Scanlan, T. S. (2010). Transport of thyroid hormones is selectively inhibited by 3-iodothyronamine [10.1039/B926588K]. Molecular BioSystems, 6(8), 1403-1410. https://doi.org/10.1039/B926588K
Illouz, F., Braun, D., Briet, C., Schweizer, U., & Rodien, P. (2014). ENDOCRINE SIDE-EFFECTS OF ANTI-CANCER DRUGS: Thyroid effects of tyrosine kinase inhibitors. European Journal of Endocrinology, 171(3), R91-R99. https://doi.org/10.1530/eje-14-0198
Jansen, J. (2008). Mutations in Thyroid Hormone Transporter MCT8: genotype, function and phenotype Erasmus Universiteit Rotterdam]. Amsterdam.
Jansen, J., Friesema, E. C., Kester, M. H., Milici, C., Reeser, M., Gruters, A., Barrett, T. G., Mancilla, E. E., Svensson, J., Wemeau, J. L., Busi da Silva Canalli, M. H., Lundgren, J., McEntagart, M. E., Hopper, N., Arts, W. F., & Visser, T. J. (2007). Functional analysis of monocarboxylate transporter 8 mutations identified in patients with X-linked psychomotor retardation and elevated serum triiodothyronine. J Clin Endocrinol Metab, 92(6), 2378-2381. https://doi.org/10.1210/jc.2006-2570
Jansen, J., Friesema, E. C., Kester, M. H., Schwartz, C. E., & Visser, T. J. (2008). Genotype-phenotype relationship in patients with mutations in thyroid hormone transporter MCT8. Endocrinology, 149(5), 2184-2190. https://doi.org/10.1210/en.2007-1475
Jansen, J., Friesema, E. C. H., Milici, C., & Visser, T. J. (2005). Thyroid Hormone Transporters in Health and Disease. Thyroid®, 15(8), 757-768. https://doi.org/10.1089/thy.2005.15.757
Jayarama-Naidu, R., Johannes, J., Meyer, F., Wirth, E. K., Schomburg, L., Kohrle, J., & Renko, K. (2015). A Nonradioactive Uptake Assay for Rapid Analysis of Thyroid Hormone Transporter Function. Endocrinology, 156(7), 2739-2745. https://doi.org/10.1210/en.2015-1016
Johannes, J., Jayarama-Naidu, R., Meyer, F., Wirth, E. K., Schweizer, U., Schomburg, L., Kohrle, J., & Renko, K. (2016). Silychristin, a Flavonolignan Derived From the Milk Thistle, Is a Potent Inhibitor of the Thyroid Hormone Transporter MCT8. Endocrinology, 157(4), 1694-1701. https://doi.org/10.1210/en.2015-1933
Kadic, A., Oles, P., Fischer, B. C., Reetz, A. E., Sylla, B. S., Feiertag, K., Ritz, V., Heise, T., Marx-Stoelting, P., Tralau, T., Renko, K., & Solano, M. d. L. M. (2024). In vitro and in vivo investigation of a thyroid hormone system-specific interaction with triazoles. Scientific Reports, 14(1), 6503. https://doi.org/10.1038/s41598-024-55019-3
Kakinuma, H., Itoh, M., & Takahashi, H. (2005). A novel mutation in the monocarboxylate transporter 8 gene in a boy with putamen lesions and low free T4 levels in cerebrospinal fluid. J Pediatr, 147(4), 552-554. https://doi.org/10.1016/j.jpeds.2005.05.012
Kersseboom, S., Kremers, G. J., Friesema, E. C., Visser, W. E., Klootwijk, W., Peeters, R. P., & Visser, T. J. (2013). Mutations in MCT8 in patients with Allan-Herndon-Dudley-syndrome affecting its cellular distribution. Mol Endocrinol, 27(5), 801-813. https://doi.org/10.1210/me.2012-1356
Kinne, A., Kleinau, G., Hoefig, C. S., Grüters, A., Köhrle, J., Krause, G., & Schweizer, U. (2010). Essential molecular determinants for thyroid hormone transport and first structural implications for monocarboxylate transporter 8. J Biol Chem, 285(36), 28054-28063. https://doi.org/10.1074/jbc.M110.129577
Kinne, A., Roth, S., Biebermann, H., Köhrle, J., Grüters, A., & Schweizer, U. (2009). Surface translocation and tri-iodothyronine uptake of mutant MCT8 proteins are cell type-dependent. Journal of Molecular Endocrinology, 43(6), 263-271. https://doi.org/10.1677/jme-09-0043
Kinne, A., Schülein, R., & Krause, G. (2011). Primary and secondary thyroid hormone transporters. Thyroid Research, 4(1), S7. https://doi.org/10.1186/1756-6614-4-S1-S7
Kubota, M., Yakuwa, A., Terashima, H., & Hoshino, H. (2022). A nationwide survey of monocarboxylate transporter 8 deficiency in Japan: Its incidence, clinical course, MRI and laboratory findings. Brain Dev, 44(10), 699-705. https://doi.org/10.1016/j.braindev.2022.07.007
Lademann, F., Tsourdi, E., Hofbauer, L. C., & Rauner, M. (2022). Bone cell-specific deletion of thyroid hormone transporter Mct8 distinctly regulates bone volume in young versus adult male mice. Bone, 159, 116375. https://doi.org/10.1016/j.bone.2022.116375
Lazcano, I., Pech-Pool, S. M., Olvera, A., Garcia-Martinez, I., Palacios-Perez, S., & Orozco, A. (2023). The importance of thyroid hormone signaling during early development: Lessons from the zebrafish model. Gen Comp Endocrinol, 334, 114225. https://doi.org/10.1016/j.ygcen.2023.114225
Lee, J. Y., Kim, M. J., Deliyanti, D., Azari, M. F., Rossello, F., Costin, A., Ramm, G., Stanley, E. G., Elefanty, A. G., Wilkinson-Berka, J. L., & Petratos, S. (2017). Overcoming Monocarboxylate Transporter 8 (MCT8)-Deficiency to Promote Human Oligodendrocyte Differentiation and Myelination. EBioMedicine, 25, 122-135. https://doi.org/10.1016/j.ebiom.2017.10.016
Lima de Souza, E. C., Groeneweg, S., Visser, W. E., Peeters, R. P., & Visser, T. J. (2013). Importance of Cysteine Residues in the Thyroid Hormone Transporter MCT8. Endocrinology, 154(5), 1948-1955. https://doi.org/10.1210/en.2012-2101
Lopez-Espindola, D., Morales-Bastos, C., Grijota-Martinez, C., Liao, X. H., Lev, D., Sugo, E., Verge, C. F., Refetoff, S., Bernal, J., & Guadano-Ferraz, A. (2014). Mutations of the thyroid hormone transporter MCT8 cause prenatal brain damage and persistent hypomyelination. J Clin Endocrinol Metab, 99(12), E2799-2804. https://doi.org/10.1210/jc.2014-2162
Luongo, C., Butruille, L., Sebillot, A., Le Blay, K., Schwaninger, M., Heuer, H., Demeneix, B. A., & Remaud, S. (2021). Absence of Both Thyroid Hormone Transporters MCT8 and OATP1C1 Impairs Neural Stem Cell Fate in the Adult Mouse Subventricular Zone. Stem Cell Reports, 16(2), 337-353. https://doi.org/10.1016/j.stemcr.2020.12.009
Maity-Kumar, G., Stander, L., DeAngelis, M., Lee, S., Molenaar, A., Becker, L., Garrett, L., Amerie, O. V., Hoelter, S. M., Wurst, W., Fuchs, H., Feuchtinger, A., Gailus-Durner, V., Garcia-Caceres, C., Othman, A. E., Brockmann, C., Schoffling, V. I., Beiser, K., Krude, H.,…Muller, T. D. (2022). Validation of Mct8/Oatp1c1 dKO mice as a model organism for the Allan-Herndon-Dudley Syndrome. Mol Metab, 66, 101616. https://doi.org/10.1016/j.molmet.2022.101616
Maranduba, C. M., Friesema, E. C., Kok, F., Kester, M. H., Jansen, J., Sertie, A. L., Passos-Bueno, M. R., & Visser, T. J. (2006). Decreased cellular uptake and metabolism in Allan-Herndon-Dudley syndrome (AHDS) due to a novel mutation in the MCT8 thyroid hormone transporter. J Med Genet, 43(5), 457-460. https://doi.org/10.1136/jmg.2005.035840
Masnada, S., Sarret, C., Antonello, C. E., Fadilah, A., Krude, H., Mura, E., Mordekar, S., Nicita, F., Olivotto, S., Orcesi, S., Porta, F., Remerand, G., Siri, B., Wilpert, N. M., Amir-Yazdani, P., Bertini, E., Schuelke, M., Bernard, G., Boespflug-Tanguy, O., & Tonduti, D. (2022). Movement disorders in MCT8 deficiency/Allan-Herndon-Dudley Syndrome. Mol Genet Metab, 135(1), 109-113. https://doi.org/10.1016/j.ymgme.2021.12.003
Mayerl, S., & Heuer, H. (2023). Thyroid hormone transporter Mct8/Oatp1c1 deficiency compromises proper oligodendrocyte maturation in the mouse CNS. Neurobiol Dis, 184, 106195. https://doi.org/10.1016/j.nbd.2023.106195
Mayerl, S., Muller, J., Bauer, R., Richert, S., Kassmann, C. M., Darras, V. M., Buder, K., Boelen, A., Visser, T. J., & Heuer, H. (2014). Transporters MCT8 and OATP1C1 maintain murine brain thyroid hormone homeostasis. J Clin Invest, 124(5), 1987-1999. https://doi.org/10.1172/JCI70324
Movius, E. G., Phyillaier, M. M., & Robbins, J. (1989). Phloretin Inhibits Cellular Uptake and Nuclear Receptor Binding of Triiodothyronine in Human Hep G2 Hepatocarcinoma Cells*. Endocrinology, 124(4), 1988-1997. https://doi.org/10.1210/endo-124-4-1988
Mughal, B. B., Leemans, M., Lima de Souza, E. C., le Mevel, S., Spirhanzlova, P., Visser, T. J., Fini, J. B., & Demeneix, B. A. (2017). Functional Characterization of Xenopus Thyroid Hormone Transporters mct8 and oatp1c1. Endocrinology, 158(8), 2694-2705. https://doi.org/10.1210/en.2017-00108
Nishimura, M., & Naito, S. (2008). Tissue-specific mRNA expression profiles of human solute carrier transporter superfamilies. Drug Metab Pharmacokinet, 23(1), 22-44. https://doi.org/10.2133/dmpk.23.22
Novara, F., Groeneweg, S., Freri, E., Estienne, M., Reho, P., Matricardi, S., Castellotti, B., Visser, W. E., Zuffardi, O., & Visser, T. J. (2017). Clinical and Molecular Characteristics of SLC16A2 (MCT8) Mutations in Three Families with the Allan-Herndon-Dudley Syndrome. Hum Mutat, 38(3), 260-264. https://doi.org/10.1002/humu.23140
Noyes, P. D., Friedman, K. P., Browne, P., Haselman, J. T., Gilbert, M. E., Hornung, M. W., Barone, S., Crofton, K. M., Laws, S. C., Stoker, T. E., Simmons, S. O., Tietge, J. E., & Degitz, S. J. (2019). Evaluating Chemicals for Thyroid Disruption: Opportunities and Challenges with in Vitro Testing and Adverse Outcome Pathway Approaches. Environmental Health Perspectives, 127(9), 095001. https://doi.org/doi:10.1289/EHP5297
O'Shaughnessy, K. L., & Gilbert, M. E. (2020). Thyroid disrupting chemicals and developmental neurotoxicity – New tools and approaches to evaluate hormone action. Molecular and Cellular Endocrinology, 518, 110663. https://doi.org/https://doi.org/10.1016/j.mce.2019.110663
OECD. (2014). New Scoping Document on in vitro and ex vivo Assays for the Identification of Modulators of Thyroid Hormone Signalling. https://doi.org/doi:https://doi.org/10.1787/9789264274716-en
Pagnin, M., Kondos-Devcic, D., Chincarini, G., Cumberland, A., Richardson, S. J., & Tolcos, M. (2021). Role of thyroid hormones in normal and abnormal central nervous system myelination in humans and rodents. Front Neuroendocrinol, 61, 100901. https://doi.org/10.1016/j.yfrne.2021.100901
Refetoff, S., Pappa, T., Williams, M. K., Matheus, M. G., Liao, X. H., Hansen, K., Nicol, L., Pierce, M., Blasco, P. A., Wiebers Jensen, M., Bernal, J., Weiss, R. E., Dumitrescu, A. M., & LaFranchi, S. (2021). Prenatal Treatment of Thyroid Hormone Cell Membrane Transport Defect Caused by MCT8 Gene Mutation. Thyroid, 31(5), 713-720. https://doi.org/10.1089/thy.2020.0306
Roth, S., Kinne, A., & Schweizer, U. (2010). The tricyclic antidepressant desipramine inhibits T3 import into primary neurons. Neurosci Lett, 478(1), 5-8. https://doi.org/10.1016/j.neulet.2010.04.055
Rozenblat, R., Tovin, A., Zada, D., Lebenthal-Loinger, I., Lerer-Goldshtein, T., & Appelbaum, L. (2022). Genetic and Neurological Deficiencies in the Visual System of mct8 Mutant Zebrafish. Int J Mol Sci, 23(5). https://doi.org/10.3390/ijms23052464
Salas-Lucia, F., Escamilla, S., Bianco, A. C., Dumitrescu, A., & Refetoff, S. (2024). Impaired T3 uptake and action in MCT8-deficient cerebral organoids underlie Allan-Herndon-Dudley syndrome. JCI Insight, 9(7). https://doi.org/10.1172/jci.insight.174645
Salveridou, E., Mayerl, S., Sundaram, S. M., Markova, B., & Heuer, H. (2020). Tissue-Specific Function of Thyroid Hormone Transporters: New Insights from Mouse Models. Exp Clin Endocrinol Diabetes, 128(6-07), 423-427. https://doi.org/10.1055/a-1032-8328
Sandell, E., & Kolthoff, I. (1937). Micro determination of iodine by a catalytic method. Microchimica Acta, 1, 9-25.
Sardarova, N., Patel, T., Abugoukh, T., Kim, D., Yousuf, S., & Hammoude, M. (2025). Impact of Tyrosine Kinase Inhibitors on Thyroid Function in Chronic Myeloid Leukemia: A Systematic Review. Cureus. https://doi.org/10.7759/cureus.85196
Schwartz, C. E., May, M. M., Carpenter, N. J., Rogers, R. C., Martin, J., Bialer, M. G., Ward, J., Sanabria, J., Marsa, S., Lewis, J. A., Echeverri, R., Lubs, H. A., Voeller, K., Simensen, R. J., & Stevenson, R. E. (2005). Allan-Herndon-Dudley syndrome and the monocarboxylate transporter 8 (MCT8) gene. Am J Hum Genet, 77(1), 41-53. https://doi.org/10.1086/431313
Schweizer, U., Johannes, J., Bayer, D., & Braun, D. (2014). Structure and function of thyroid hormone plasma membrane transporters. Eur Thyroid J, 3(3), 143-153. https://doi.org/10.1159/000367858
Sharlin, D. S., Ng, L., Verrey, F., Visser, T. J., Liu, Y., Olszewski, R. T., Hoa, M., Heuer, H., & Forrest, D. (2018). Deafness and loss of cochlear hair cells in the absence of thyroid hormone transporters Slc16a2 (Mct8) and Slc16a10 (Mct10). Sci Rep, 8(1), 4403. https://doi.org/10.1038/s41598-018-22553-w
Silva, N., & Campinho, M. A. (2023). In a zebrafish biomedical model of human Allan-Herndon-Dudley syndrome impaired MTH signaling leads to decreased neural cell diversity. Front Endocrinol (Lausanne), 14, 1157685. https://doi.org/10.3389/fendo.2023.1157685
Sterner, Z. R., Jabrah, A., Shaidani, N. I., Horb, M. E., Dockery, R., Paul, B., & Buchholz, D. R. (2023). Development and metamorphosis in frogs deficient in the thyroid hormone transporter MCT8. Gen Comp Endocrinol, 331, 114179. https://doi.org/10.1016/j.ygcen.2022.114179
Szkudelska, K., & Nogowski, L. (2007). Genistein—A dietary compound inducing hormonal and metabolic changes. The Journal of Steroid Biochemistry and Molecular Biology, 105(1), 37-45. https://doi.org/https://doi.org/10.1016/j.jsbmb.2007.01.005
Thomas, J., Sairoz, Jose, A., Poojari, V. G., Shetty, S., K, S. P., Prabhu, R. V. K., & Rao, M. (2023). Role and Clinical Significance of Monocarboxylate Transporter 8 (MCT8) During Pregnancy. Reprod Sci, 30(6), 1758-1769. https://doi.org/10.1007/s43032-022-01162-z
Tonduti, D., Vanderver, A., Berardinelli, A., Schmidt, J. L., Collins, C. D., Novara, F., Genni, A. D., Mita, A., Triulzi, F., Brunstrom-Hernandez, J. E., Zuffardi, O., Balottin, U., & Orcesi, S. (2013). MCT8 deficiency: extrapyramidal symptoms and delayed myelination as prominent features. J Child Neurol, 28(6), 795-800. https://doi.org/10.1177/0883073812450944
Topliss, D. J., Kolliniatis, E., Barlow, J. W., Lim, C.-F., & Stockigt, J. R. (1989). Uptake of 3,5,3′-Triiodothyronine by Cultured Rat Hepatoma Cells Is Inhibitable by Nonbile Acid Cholephils, Diphenylhydantoin, and Nonsteroidal Antiinflammatory Drugs*. Endocrinology, 124(2), 980-986. https://doi.org/10.1210/endo-124-2-980
Trajkovic-Arsic, M., Muller, J., Darras, V. M., Groba, C., Lee, S., Weih, D., Bauer, K., Visser, T. J., & Heuer, H. (2010). Impact of monocarboxylate transporter-8 deficiency on the hypothalamus-pituitary-thyroid axis in mice. Endocrinology, 151(10), 5053-5062. https://doi.org/10.1210/en.2010-0593
Trajkovic, M., Visser, T. J., Mittag, J., Horn, S., Lukas, J., Darras, V. M., Raivich, G., Bauer, K., & Heuer, H. (2007). Abnormal thyroid hormone metabolism in mice lacking the monocarboxylate transporter 8. J Clin Invest, 117(3), 627-635. https://doi.org/10.1172/JCI28253
Valcarcel-Hernandez, V., Lopez-Espindola, D., Guillen-Yunta, M., Garcia-Aldea, A., Lopez de Toledo Soler, I., Barez-Lopez, S., & Guadano-Ferraz, A. (2022). Deficient thyroid hormone transport to the brain leads to impairments in axonal caliber and oligodendroglial development. Neurobiol Dis, 162, 105567. https://doi.org/10.1016/j.nbd.2021.105567
van Geest, F. S., Gunhanlar, N., Groeneweg, S., & Visser, W. E. (2021). Monocarboxylate Transporter 8 Deficiency: From Pathophysiological Understanding to Therapy Development. Front Endocrinol (Lausanne), 12, 723750. https://doi.org/10.3389/fendo.2021.723750
van Geest, F. S., Meima, M. E., Stuurman, K. E., Wolf, N. I., van der Knaap, M. S., Lorea, C. F., Poswar, F. O., Vairo, F., Brunetti-Pierri, N., Cappuccio, G., Bakhtiani, P., de Munnik, S. A., Peeters, R. P., Visser, W. E., & Groeneweg, S. (2020). Clinical and Functional Consequences of C-Terminal Variants in MCT8: A Case Series. The Journal of Clinical Endocrinology & Metabolism, 106(2), 539-553. https://doi.org/10.1210/clinem/dgaa795
Van Herck, S. L. J., Delbaere, J., Bourgeois, N. M. A., McAllan, B. M., Richardson, S. J., & Darras, V. M. (2015). Expression of thyroid hormone transporters and deiodinases at the brain barriers in the embryonic chicken: Insights into the regulation of thyroid hormone availability during neurodevelopment. General and Comparative Endocrinology, 214, 30-39. https://doi.org/https://doi.org/10.1016/j.ygcen.2015.02.021
Vancamp, P., & Darras, V. M. (2017). Dissecting the role of regulators of thyroid hormone availability in early brain development: Merits and potential of the chicken embryo model. Mol Cell Endocrinol, 459, 71-78. https://doi.org/10.1016/j.mce.2017.01.045
Vancamp, P., & Darras, V. M. (2018). From zebrafish to human: A comparative approach to elucidate the role of the thyroid hormone transporter MCT8 during brain development. Gen Comp Endocrinol, 265, 219-229. https://doi.org/10.1016/j.ygcen.2017.11.023
Vancamp, P., Deprez, M. A., Remmerie, M., & Darras, V. M. (2017). Deficiency of the Thyroid Hormone Transporter Monocarboxylate Transporter 8 in Neural Progenitors Impairs Cellular Processes Crucial for Early Corticogenesis. J Neurosci, 37(48), 11616-11631. https://doi.org/10.1523/JNEUROSCI.1917-17.2017
Vatine, G. D., Zada, D., Lerer-Goldshtein, T., Tovin, A., Malkinson, G., Yaniv, K., & Appelbaum, L. (2013). Zebrafish as a model for monocarboxyl transporter 8-deficiency. J Biol Chem, 288(1), 169-180. https://doi.org/10.1074/jbc.M112.413831
Visser, T. J. (2000). Cellular Uptake of Thyroid Hormones. In K. R. Feingold, S. F. Ahmed, B. Anawalt, M. R. Blackman, A. Boyce, G. Chrousos, E. Corpas, W. W. de Herder, K. Dhatariya, K. Dungan, J. Hofland, S. Kalra, G. Kaltsas, N. Kapoor, C. Koch, P. Kopp, M. Korbonits, C. S. Kovacs, W. Kuohung, B. Laferrère, M. Levy, E. A. McGee, R. McLachlan, R. Muzumdar, J. Purnell, R. Rey, R. Sahay, A. S. Shah, F. Singer, M. A. Sperling, C. A. Stratakis, D. L. Trence, & D. P. Wilson (Eds.), Endotext. MDText.com, Inc.
Copyright © 2000-2025, MDText.com, Inc.
Visser, W. E., Friesema, E. C., Jansen, J., & Visser, T. J. (2008). Thyroid hormone transport in and out of cells. Trends Endocrinol Metab, 19(2), 50-56. https://doi.org/10.1016/j.tem.2007.11.003
Visser, W. E., Friesema, E. C., & Visser, T. J. (2011). Minireview: thyroid hormone transporters: the knowns and the unknowns. Mol Endocrinol, 25(1), 1-14. https://doi.org/10.1210/me.2010-0095
Wagenaars, F., Cenijn, P., Scholze, M., Frädrich, C., Renko, K., Köhrle, J., & Hamers, T. (2024). Screening for endocrine disrupting chemicals inhibiting monocarboxylate 8 (MCT8) transporter facilitated thyroid hormone transport using a modified nonradioactive assay. Toxicology in Vitro, 96, 105770. https://doi.org/https://doi.org/10.1016/j.tiv.2023.105770
Wagenaars, F. M. A. (2025). Crossing the barrier: advancing endocrine disrupting chemical testing for thyroid hormone transport. Vrije Universiteit Amsterdam].
Walter, K. M., Miller, G. W., Chen, X., Harvey, D. J., Puschner, B., & Lein, P. J. (2019). Changes in thyroid hormone activity disrupt photomotor behavior of larval zebrafish. Neurotoxicology, 74, 47-57. https://doi.org/10.1016/j.neuro.2019.05.008
Wirth, E. K., Roth, S., Blechschmidt, C., Holter, S. M., Becker, L., Racz, I., Zimmer, A., Klopstock, T., Gailus-Durner, V., Fuchs, H., Wurst, W., Naumann, T., Brauer, A., de Angelis, M. H., Kohrle, J., Gruters, A., & Schweizer, U. (2009). Neuronal 3',3,5-triiodothyronine (T3) uptake and behavioral phenotype of mice deficient in Mct8, the neuronal T3 transporter mutated in Allan-Herndon-Dudley syndrome. J Neurosci, 29(30), 9439-9449. https://doi.org/10.1523/JNEUROSCI.6055-08.2009
Yadav, P., Sarode, L. P., Gaddam, R. R., Kumar, P., Bhatti, J. S., Khurana, A., & Navik, U. (2022). Zebrafish as an emerging tool for drug discovery and development for thyroid diseases. Fish Shellfish Immunol, 130, 53-60. https://doi.org/10.1016/j.fsi.2022.09.001
Zada, D., Blitz, E., & Appelbaum, L. (2017). Zebrafish - An emerging model to explore thyroid hormone transporters and psychomotor retardation. Mol Cell Endocrinol, 459, 53-58. https://doi.org/10.1016/j.mce.2017.03.004
Zada, D., Tovin, A., Lerer-Goldshtein, T., & Appelbaum, L. (2016). Pharmacological treatment and BBB-targeted genetic therapy for MCT8-dependent hypomyelination in zebrafish. Dis Model Mech, 9(11), 1339-1348. https://doi.org/10.1242/dmm.027227
Zada, D., Tovin, A., Lerer-Goldshtein, T., Vatine, G. D., & Appelbaum, L. (2014). Altered behavioral performance and live imaging of circuit-specific neural deficiencies in a zebrafish model for psychomotor retardation. PLoS Genet, 10(9), e1004615. https://doi.org/10.1371/journal.pgen.1004615